Data on one enzyme class from the literature (BRENDA)

Natural substrates and products:
- acetyl-CoA + L-leucine -> CoA + N-acetyl-L-leucine; Streptomyces roseus [Umezawa 1980]

Substrates and products:
- dipeptides, e.g. L-leucyl-L-leucine, are acetylated more rapidly than L-leucine or peptides with more than two amino acids, D-isomers are acetylated more slowly than L-isomers; Streptomyces roseus [Umezawa 1980]
- acetyl-CoA + L-arginine -> CoA + ?; Streptomyces roseus [Umezawa 1980]
- acetyl-CoA + L-phenylalanine -> CoA + N-acetyl-L-phenylalanine; Streptomyces roseus [Umezawa 1980]
- acetyl-CoA + L-valine -> CoA + N-acetyl-L-valine; Streptomyces roseus [Umezawa 1980]
- propionyl-CoA + L-leucine -> CoA + propionyl-L-leucine (10% of activity compared to acetyl-CoA); Streptomyces roseus [Umezawa 1980]

Metals and ions:
- Cu2+ (slight stimulation); Streptomyces roseus [Umezawa 1980]
- Fe2+ (stimulates strongly); Streptomyces roseus [Umezawa 1980]

Inhibitors (-):
- Mg2+ (weak); Streptomyces roseus [Umezawa 1980]
- Mn2+ (weak); Streptomyces roseus [Umezawa 1980]
- N-ethylmaleimide (strong); Streptomyces roseus [Umezawa 1980]
- p-chloromercuribenzoate (strong); Streptomyces roseus [Umezawa 1980]

KM:
- 0.005 mM for acetyl-CoA; Streptomyces roseus [Umezawa 1980]
- 0.06 mM for L-leucine; Streptomyces roseus [Umezawa 1980]

Molecular weight:
- 27000 Da (gel filtration); Streptomyces roseus [Umezawa 1980]

pH optimum:
- 9 (assay at); Streptomyces roseus [Umezawa 1980]

pH range:
- 7-9 (10% of maximal activity at pH 7, maximal activity at pH 9); Streptomyces roseus [Umezawa 1980]

Temperature optimum:
- 27 °C (assay at); Streptomyces roseus [Umezawa 1980]

Storage:
- -180°C, 3 months, 70% remaining activity; Streptomyces roseus [Umezawa 1980]

Purification:
- partial; Streptomyces roseus [Umezawa 1980]

Enzyme: EC 2.3.1.66: leucine N-acetyltransferase.
Synonyms: acetyltransferase, leucine, leucine acyltransferase
Protein:
- strain MA839-A1, also present in strain MA839-A1 LN-S; Streptomyces roseus [Umezawa 1980]

References:
[Umezawa 1980] Umezawa, H. Biosynthesis of leupeptin. III. Isolation and properties of an enzyme synthesizing acetyl-L-leucine (1980), J. Antibiot., 33, 857-862.